IL1R1: innate immunity interactions
Curated in InnateDB. Organism: Homo sapiens.

GATA3 physically associates with the IL1R1 gene (physical association; IL1R1 DNA). chromatin immunoprecipitation assay, T-helper 1 cell, peripheral blood, PMID 23232398
GATA3 physically associates with the IL1R1 gene (physical association; IL1R1 DNA). chromatin immunoprecipitation assay, T-helper 2 cell, peripheral blood, PMID 23232398
IL1R1 physically associates with IRAK1 (physical association; IL1R1 DNA). anti tag coimmunoprecipitation, epithelial cell, embryonic kidney cell line, PMID 15905496
IL1R1 physically associates with IRAK4 (physical association; IL1R1 DNA). anti tag coimmunoprecipitation, epithelial cell, embryonic kidney cell line, PMID 15905496
MYD88 physically associates with IL1R1 (physical association; IL1R1 DNA). anti tag coimmunoprecipitation, epithelial cell, embryonic kidney cell line, PMID 15905496
TBX21 (T-bet) physically associates with the IL1R1 gene (physical association; IL1R1 DNA). chromatin immunoprecipitation assay, T-helper 1 cell, peripheral blood, PMID 23232398